Pathway figure: Schematic diagram illustrating a role of PI3K, Rho and ROCK pathways in hypoxia-induced ATP release and ATP-mediated angiogenic effects in vasa vasorum endothelial cells
Paper: A current view of G protein-coupled receptor - mediated signaling in pulmonary hypertension: finding opportunities for therapeutic intervention. Derek Strassheim, et al. Vessel Plus. 2018;2:29. PMC6677404, Figure 2
Candidate Homo sapiens genes, from OCR of the figure and alias matching: RHOA, FOXO3, EGR1

Caption: Schematic diagram illustrating a role of PI3K, Rho and ROCK pathways in hypoxia-induced ATP release and ATP-mediated angiogenic effects in vasa vasorum endothelial cells. Activation of PI3K/Rho/ROCK pathway in response to hypoxia results in regulated ATP release from VVEC. In turn, extracellular ATP triggers/initiates P2YR-dependent activation of PI3K/Rho/ROCK pathway leading to angiogenic responses in vasa vasorum endothelial cells. VVEC: vasa vasorum endothelial cells
